One subsystem of OptFlux repository model iFap484, a genome-scale metabolic model of Faecalibacterium prausnitzii: 2 reactions and 4 genes.

reaction | equation | compartment | EC | gene rule | PMID
galactonate dehydratase | D-Galactonate_C6H12O7 -> H2O_H2O + 2-Dehydro-3-deoxy-D-galactonate_C6H10O6 | cytosol | 4.2.1.140, 4.2.1.6 | FAEPRAA2165_01782 | -
Phosphofructokinase | ATP_C10H16N5O13P3 + D-Tagatose 6-phosphate_C6H13O9P -> ADP_C10H15N5O10P2 + H+ + D-Tagatose 1,6-biphosphate_C6H14O12P2 | cytosol | 2.7.1.11, 2.7.1.144, 2.7.1.56 | FAEPRAA2165_02475 and FAEPRAA2165_02477 and FAEPRAA2165_03485 | -

Genes: FAEPRAA2165_01782, FAEPRAA2165_02475, FAEPRAA2165_02477, FAEPRAA2165_03485

Subsystem: Galactitol